The Plasmodium falciparum virulence factor trafficking system (PfVFTS) Family (TC 9.B.367)

Transporter Classification Database family. Class 9: Incompletely Characterized Transport Systems; subclass 9.B: Putative transport proteins.

The Plasmodium falciparum virulence factor trafficking system (PfVFTS) Family After invading human red blood cells (RBCs), the malaria parasite Plasmodium falciparum remodels the host cell by trafficking proteins to the RBC compartment. The virulence protein, P. falciparum erythrocyte membrane protein 1 (PfEMP1; UniProt acc # K9KG67), is responsible for cytoadherence of infected cells to host endothelial receptors. This protein is exported across the parasite plasma membrane and parasitophorous vacuole membrane and inserted into the RBC membrane. PfEMP1 export through the infected RBC has been studied (Knuepfer et al. 2005), showing that a knob-associated histidine-rich protein (KAHRP) N-terminal protein export element appended to the PfEMP1 transmembrane and C-terminal domains is sufficient for efficient trafficking of protein domains to the outside of the P. falciparum-infected RBC. The physical state of the exported proteins suggested trafficking as a complex rather than in vesicles, and supports the hypothesis that endogenous PfEMP1 is trafficked in a similar manner. Also, the sequences required for expression of proteins to the outside of the P. falciparum-infected RBC membrane have been identified (Knuepfer et al. 2005). Only the N-terminal region of 9.B.367.1.2 shows sequence similarity with 9.B.3671.1 and 9.B.367.1.3. 9.B.367.1.4 shows four regions of sequence similarity in two different regions of 9.B.367.1.4 between regions 450 - 700 and 150 - 360.